SKN1 (SGD:S000003375)
GO-CAM causal activity model. Organism: Saccharomyces cerevisiae S288C.

Annotated activities:
- SKN1 has glucosidase activity [mutant phenotype: PMID 10601196]
- SKN1 acts in sphingolipid biosynthetic process [mutant phenotype: PMID 15792805]
- SKN1 acts in (1->6)-beta-D-glucan biosynthetic process [mutant phenotype: PMID 7929594]
- SKN1 acts in fungal-type cell wall organization [mutant phenotype: PMID 7929594]
Other statements:
- SKN1 (located in membrane) [direct assay: PMID 7929594]